Curated chemical-gene interactions, Comparative Toxicogenomics Database
Organism: organism not stated

Interactions in context:
- the compound binds to and results in increased activity of OPRD1 protein (PMID 2981652)

Compound: metkephamid (MeSH C028208)
